A compound

[Properties]
- Formula: C12H14N2OS2
- Exact mass: 266.0548
- Mol weight: 266.3824

Name of this compound: Methoxybrassinin
KEGG compound C08506

[Cross-references]
- CAS: 105748-60-5
- PubChem: 10699
- ChEBI: 6841
- KNApSAcK: C00001546
- NIKKAJI: J391.782G
